Proposed mechanisms of NFKB activation in HIV-1–infected cells
Hostile takeovers: viral appropriation of the NF-kB pathway. John Hiscott, et al. J Clin Invest. 2001 Jan 15;107(2):143-151. PMC199181, F2

Proposed mechanisms of NF-κB activation in HIV-1–infected cells. Several mechanisms may regulate NF-κB activity in HIV-1–infected cells. Binding of HIV-1 to CD4 leads to NF-κB activation via Lck/Raf and PI-3K/Akt. CD4 crosslinking induces Ras activation, which also leads to NF-κB activation. PKR, induced by low level IFN and HIV-1 transcripts, may induce IKK activation. Autocrine release of cytokines such as TNF-α and IL-1 may constitutively stimulate the signaling pathways leading to NF-κB activation. Activation of the IKK complex either directly by HIV-1 regulatory proteins or by cytokine release leads to the phosphorylation and degradation of IκBα and IκBβ, thus releasing NF-κB to translocate to the nucleus and transactivate responsive genes. Newly synthesized IκBβ enters the nucleus and prevents IκBα-mediated termination of the NF-κB response, thus maintaining constitutive NF-κB activity at the protein-DNA level and creating an intracellular environment conducive to viral replication.

Text mining of the figure suggests these Homo sapiens genes: CD4, TRAF2, FADD
